cupric oxide
Homo sapiens, Comparative Toxicogenomics Database, MeSH C030973

Cupric oxide results in increased expression of mRNA:
- AFF1, ALS2, ARC, ASNS, ATF1, ATF3, ATP6V1A, ATP6V1B2, ATP6V1C1, ATP6V1D, ATP6V1G1, ATP6V1H, BEX2, BLOC1S1, BNIP3L, BRF2, C1S, C5orf58, CARD6, CCNK, CDC40, CDK5R2, CDKL3, CDKN2AIP, CEBPG, CELF1, CIR, CLCN6, CLK1, CLU, CPEB4, CREM, CRIPT, CRYAB, CSTA, CTSV, CYB5R2, DHRS2, DHX58, DNAJA1, DNAJA4, DNAJB1, DNAJB6, DNAJB9, DNAJC3, E2F6, EGR1, ELL, FAM241B, FBXL19, FOS, FOSB, FOXN3, FSD1L, GABARAPL1, GABPA, GADD45B, GADD45G, GCNA, GDF15, GEM, GRN, GTF2B, H2AC17, H2AC19, H2AC21, HBP1, HES1, HEY1, HINT3, HNRNPH2, HRH1, HSF2, HSP90AA1, HSPA13, HSPA6, HSPB8, HSPH1, HTRA3, HUS1, IGF2, ING4, INSIG1, ISG20, ISY1, JDP2, KBTBD4, KBTBD8, KLF7, KLHL18, LARP4, LAT, LATS2, MAFF, MAFG, MAFK, MAGOH, MARF1, MED13, MED21, METTL14, MLXIPL, MSI2, MT1A, MT1B, MT1E, MT1F, MT1G, MT1H, MT1L, MT1X, MT2A, MTF1, MVD, MXI1, MYNN, NAP1L5, NFATC1, NFIL3, NLK, NR4A1, NR4A3, NUPR1, OGT, OR5L2, PAIP2, PAPOLA, PCF11, PHC3, PHF1, PHTF1, PLRG1, PMS2P2, PNPLA8, PPP1R3B, PROP1, PRPF18, RBBP6, RIOK3, RIT1, RLF, RLIM, RNF11, RNF185, RNMT, RP2, RPUSD4, RYBP, S100P, SAT1 (PMID 22077320)
- SBNO1, SCML1, SEC14L1, SEC61A2, SIN3B, SIRT6, SLC25A44, SLU7, SNAI1, SNIP1, SNX8, SOD2, SOX8, SP1, SPANXA1, SPANXB1, SPANXD, SREBF2, ST13, SUPT4H1, TAF13, TAF7, TAF8, TBC1D15, TDG, TEAD1, TFIP11, THAP1, TIMM10B, TRIB3, TTC1, TTF1, UHMK1, USP15, USP32, UTP11, VCX3A, VEGFA, ZBTB43, ZBTB5, ZNF10, ZNF12, ZNF121, ZNF143, ZNF175, ZNF211, ZNF222, ZNF224, ZNF236, ZNF256, ZNF257, ZNF266, ZNF274, ZNF277, ZNF286A, ZNF324, ZNF331, ZNF34, ZNF37A, ZNF383, ZNF394, ZNF436, ZNF461, ZNF473, ZNF484, ZNF507, ZNF512, ZNF550, ZNF557, ZNF558, ZNF565, ZNF625, ZNF626, ZNF669, ZNF707, ZNF721, ZNF780B, ZNF79, ZNF8, ZRANB2, ZRSR2, ZSCAN2, ZSCAN20 (PMID 22077320)
- BRCA2, CDKN1A, CXCL8, DDIT3, E2F1, GADD45A, HSPA1A, JUN, LIG1, MTX1, NAT1, NFKB2, PMAIP1, RAD51, SOD1 (PMID 32285662)
- GCLM, SLC30A1 (PMID 24343273)
- HMOX1 (PMID 19683516)
- MUC2 (PMID 33839236)

Cupric oxide results in decreased expression of mRNA:
- ABCB10, ACTR3B, AJUBA, ALPK2, ANGPTL4, AREG, ATR, ATRX, AURKA, AURKB, AXL, BARD1, BCAR3, BCL2A1, CCDC80, CCNA2, CCNB1, CCNB2, CDC20, CDCA3, CDK1, CDK6, CDKN1B, CDKN2C, CENPA, CIT, CKAP2, CKAP5, CLDN23, COCH, COL4A1, COL5A1, COL5A2, DAPK1, DBF4, DIS3L, DLC1, DLG5, DLGAP5, DNAJC5, DST, E2F7, E2F8, EFEMP1, EFHB, EHMT1, EIF2AK4, EPHB2, ERBB2, EVI5, SACK1D, FBXL4, FBXO5, FKBP7, FOXF2, G0S2, GEMIN5, GPSM2, GTSE1, H1-10, H2AX, HMGB2, HYLS1, IGFBP3, KLHL27, IRS1, JPT1, KIF18A, KIF18B, KIF20A, KIF20B, KIF23, KIFC1, KLHL42, KNSTRN, LIMK2, LMNB1, LMNB2, MAP3K21, MCM4, MCM6, MELK, MOB3B, MYBBP1A, MYBL1, MYC, MYH9, MYO1B, MYO5C, NCAPD2, NDC80, NFE2L3, NR2F2, NUF2, OBSL1, OLFML2A, OTUD4, PABPC3, PALD1, PARP4, PCDH9, PCNA, PDGFA, PIF1, PLAGL1, PLK2, PMS1, PODXL, POLI, PRSS23, PSKH1, PSRC1, PTPN13, PTTG1, RACGAP1, RAPGEF6, RBBP8, ROR1, RRM2, SASS6, SETBP1, SFRP1, SIM2, SLC27A2, SPTBN1, SRGAP2, TBC1D9B, TGFB2, THSD7A, TLNRD1, TMEM171, TMSB4X, TNS3, TOP2A, TP53, TPM1, TPX2, TRAF7, TRAM1, TRIM14, TRIM59, TRIM6, TRIOBP, TUBA3D, TUBB2B, TUBB6, UBE2T, UHRF1, UTRN, YWHAH (PMID 22077320)
- ZFP36L1, ZFP36L2, ZNF185 (PMID 22077320)
- ALDH1A1, AXIN2, BBC3, BCL2, BCL2L1, EPHX1, GPX2, KEAP1, NQO1, SELENOP (PMID 32285662)

Cupric oxide results in increased expression of protein:
- ACSL3, ACTN4, CALM1, CALU, CAPZB, CCT5, CCT6A, CCT8, CFL1, CLTCL1, CNN3, CRYBG1, DDX5, EEF1B2, EIF3L, EIF4H, HDGF, HSPA1A, HSPA8, IQGAP1, LGALS1, LRRC59, MMP15, MSN, NACA, NUCLEOLIN, PCBP1, PHB2, PICALM, PPIB, PPP2R1A, PRDX2, PRDX6, RPLP0, RPLP1, RPS2, RPS3, RPS5, RPSA, SFPQ, SND1, SPTAN1, TAGLN2, TKT, TMOD3, UBA1, UBE2L3, YBX1 (PMID 25470785)
- GADD45B, GADD45G, NR4A1, NR4A3 (PMID 22077320)
- HMOX1 (PMID 33839236)

Cupric oxide results in decreased expression of protein:
- ABCF1, ACSL4, ACTR3C, AHCY, AHNAK, ALDOA, ALDOC, ARF3, BANF1, BSG, C1QBP, CALR, CAP1, CCT3, CDC42, ECHS1, EIF3F, EZR, GLO1, HNRNPL, HSPA9, HSPE1, LMNB1, MTREX, NONO, P4HB, PDIA3, PDIA4, PDIA6, PFN1, PRKCSH, RAB1B, RPS7, SLC25A3, TMED4, TUBB6 (PMID 25470785)

Cupric oxide results in decreased phosphorylation of protein:
- AHNAK, ANXA2, CHAMP1, EIF3B, EIF5B, HDAC1, ILF3, LIMA1, MCM2, NUCKS1, OR5AR1, PRKAR1A, RAD23A, SCN10A, SETD2 (PMID 25470785)

Cupric oxide results in increased phosphorylation of protein:
- AHSA1, AKT1S1, ALG14, GBF1, HNRNPK, HSPB1, MAP4, NAP1L4, NPM1, RFX4, THAP9 (PMID 25470785)

Cupric oxide analog results in increased expression of mRNA:
- ATP7A, ATP7B, MT1A, SLC31A1 (PMID 24815816)

Cupric oxide analog results in increased expression of protein:
- ATP7A, ATP7B, SLC31A1 (PMID 24815816)
- H2AX (PMID 27270449)

Cupric oxide results in decreased activity of protein:
- CAT, GSR (PMID 19699289)
- CASP3 (PMID 22954531)
- UCHL1 (PMID 25470785)

Cupric oxide affects the expression of mRNA:
- CCL2, CXCL8, IL6 (PMID 28705761)

Cupric oxide results in increased secretion of protein:
- CCL2, IL6 (PMID 28705761)
- CXCL8 (PMID 23906720)

Cupric oxide affects the phosphorylation of protein:
- EIF3G, MAP1B (PMID 25470785)

Cupric oxide analog results in increased activity of protein:
- MAPK1, MAPK3 (PMID 25336953)

Cupric oxide affects the localization of protein:
- ATP7B (PMID 24343273)

Interactions in context:
- GADD45B protein results in decreased susceptibility to cupric oxide (PMID 22077320)
- [Buthionine Sulfoximine co-treated with Dehydroascorbic Acid] promotes the reaction [cupric oxide results in increased expression of HMOX1 mRNA] (PMID 19683516)
- Buthionine Sulfoximine promotes the reaction [cupric oxide results in increased expression of HMOX1 mRNA] (PMID 19683516)
- Dehydroascorbic Acid promotes the reaction [cupric oxide results in increased expression of HMOX1 mRNA] (PMID 19683516)
- cupric oxide results in increased expression of and results in increased secretion of IL1A protein (PMID 22954531)
- cupric oxide results in increased expression of and results in increased secretion of IL6 protein (PMID 22954531)
- NR4A1 protein results in decreased susceptibility to cupric oxide (PMID 22077320)
- cupric oxide results in increased expression of and results in increased secretion of TNF protein (PMID 22954531)
- cupric oxide analog results in decreased phosphorylation of and results in decreased expression of TP53 protein (PMID 25336953)

Effects on cell and tissue processes:
- cupric oxide analog results in increased apoptotic chromosome condensation, in Lung, Cell Line, Tumor (PMID 27270449)
- Acetylcysteine affects the reaction [Oxygen deficiency affects the reaction [cupric oxide analog results in increased cell death]], in Lung, Cell Line, Tumor (PMID 27270449)
- Acetylcysteine inhibits the reaction [cupric oxide analog results in increased cell death], in Lung, Cell Line, Tumor (PMID 27270449)
- cupric oxide analog results in increased cell death, in Lung, Cell Line, Tumor (PMID 27270449)
- Oxygen deficiency affects the reaction [cupric oxide analog results in increased cell death], in Lung, Cell Line, Tumor (PMID 27270449)
- cupric oxide analog results in decreased cell migration, in Keratinocytes, Cell Line (PMID 25336953)
- cupric oxide analog results in decreased cell population proliferation, in Keratinocytes, Cell Line (PMID 25336953)
- nutlin 3 inhibits the reaction [cupric oxide analog results in decreased cell population proliferation], in Keratinocytes, Cell Line (PMID 25336953)
- QB 102 promotes the reaction [cupric oxide analog results in decreased cell population proliferation], in Keratinocytes, Cell Line (PMID 25336953)
- U 0126 promotes the reaction [cupric oxide analog results in decreased cell population proliferation], in Keratinocytes, Cell Line (PMID 25336953)
- cupric oxide results in increased cellular response to DNA damage stimulus, in A549 Cells (PMID 32285662)
- cupric oxide results in increased copper ion import, in A549 Cells (PMID 32285662)
- cupric oxide results in increased copper ion import across plasma membrane, in Hep G2 Cells (PMID 24343273)
- cupric oxide results in increased negative regulation of cell population proliferation, in A549 Cells (PMID 32285662)
- cupric oxide analog results in increased negative regulation of mitotic cell cycle, in Keratinocytes, Cell Line (PMID 25336953)
- cupric oxide analog results in increased negative regulation of mitotic cell cycle, in Lung, Cell Line, Tumor (PMID 27270449)
- Oxygen deficiency affects the reaction [cupric oxide analog results in increased negative regulation of mitotic cell cycle], in Lung, Cell Line, Tumor (PMID 27270449)
- cupric oxide results in decreased positive regulation of actin filament polymerization, in Lung, Epithelial Cells, Cell Line (PMID 25470785)
- cupric oxide results in increased positive regulation of apoptotic process, in A549 Cells (PMID 32285662)
- cupric oxide affects positive regulation of cell death, in Pulmonary Alveoli, Epithelial Cells, Cell Line (PMID 23906720)
- cupric oxide results in increased positive regulation of cell death, in Lung, Epithelial Cells, Cell Line (PMID 25470785)
- cupric oxide results in increased positive regulation of cell death, in Hep G2 Cells (PMID 24343273)
- cupric oxide results in increased positive regulation of cell death, in Lung, Epithelial Cells, Cell Line, Tumor (PMID 26354379)
- cupric oxide affects positive regulation of interleukin-8 production, in Pulmonary Alveoli, Epithelial Cells, Cell Line (PMID 23906720)
- cupric oxide results in increased positive regulation of protein polyubiquitination, in Lung, Epithelial Cells, Cell Line (PMID 25470785)
- cupric oxide results in increased positive regulation of reactive oxygen species biosynthetic process, in A549 Cells (PMID 32285662)
- cupric oxide analog results in increased reactive oxygen species biosynthetic process, in Lung, Cell Line, Tumor (PMID 27270449)
- cupric oxide affects response to oxidative stress, in Pulmonary Alveoli, Epithelial Cells, Cell Line (PMID 23906720)
